Curated chemical-gene interactions, Comparative Toxicogenomics Database
Organism: Homo sapiens

The compound results in increased expression of mRNA:
- HMOX1 (PMID 31755747)

Compound: 2,2,2-tribromoacetaldehyde (MeSH C550115)
